RHEA:12905: mannose-1-phosphate guanylyltransferase (GDP)

Enzyme classification: EC 2.7.7.22, mannose-1-phosphate guanylyltransferase (GDP)
Equation: alpha-D-mannose 1-phosphate + GDP + H(+) = GDP-alpha-D-mannose + phosphate
Left side:
- alpha-D-mannose 1-phosphate [α-D-mannose 1-phosphate(2−)]: CHEBI:58409; formula C6H11O9P, charge -2; SMILES O=P([O-])([O-])O[C@H]1O[C@H](CO)[C@@H](O)[C@H](O)[C@@H]1O
- GDP [GDP(3−)]: CHEBI:58189; formula C10H12N5O11P2, charge -3; SMILES Nc1nc2c(ncn2[C@@H]2O[C@H](COP(=O)([O-])OP(=O)([O-])[O-])[C@@H](O)[C@H]2O)c(=O)[nH]1
- H(+) [hydron]: CHEBI:15378; formula H, charge 1; SMILES [H+]
Right side:
- GDP-alpha-D-mannose [GDP-α-D-mannose(2−)]: CHEBI:57527; formula C16H23N5O16P2, charge -2; SMILES Nc1nc2c(ncn2[C@@H]2O[C@H](COP(=O)([O-])OP(=O)([O-])O[C@H]3O[C@H](CO)[C@@H](O)[C@H](O)[C@@H]3O)[C@@H](O)[C@H]2O)c(=O)[nH]1
- phosphate [hydrogenphosphate]: CHEBI:43474; formula HO4P, charge -2; SMILES O=P([O-])([O-])O
Reaction SMILES (left to right): O=P([O-])([O-])O[C@H]1O[C@H](CO)[C@@H](O)[C@H](O)[C@@H]1O.NC1=NC2=C(N=CN2[C@@H]2O[C@H](COP(=O)([O-])OP(=O)([O-])[O-])[C@@H](O)[C@H]2O)C(=O)N1.[H+]>>NC1=NC2=C(N=CN2[C@@H]2O[C@H](COP(=O)([O-])OP(=O)([O-])O[C@H]3O[C@H](CO)[C@@H](O)[C@H](O)[C@@H]3O)[C@@H](O)[C@H]2O)C(=O)N1.O=P([O-])([O-])O
Status: approved, chemically balanced.
Gene Ontology function: GO:0008928 mannose-1-phosphate guanylyltransferase (GDP) activity
Cross-references: MetaCyc MANNPGUANYLTRANGDP-RXN; KEGG R00883

Literature: PMID:13876695
